MNXR205889: reaction in the MetaNetX namespace

Reaction: PC(16:1(9E)/0:0) + cholesterol ester = Phosphatidylcholine + cholesterol
Not balanced or not checked.
Compounds:
- PC(16:1(9E)/0:0) (MNXM1511681; hmdb:HMDB0256155), C24H48NO7P, charge 0, SMILES CCCCCCC=CCCCCCCCC(=O)OCC(O)COP(=O)([O-])OCC[N+](C)(C)C
- cholesterol ester (MNXM1564118; vmhM:xolest2_hs), C28H45O2*, charge 0, SMILES [*]C(=O)O[C@H]1CC[C@@]2(C)C(=CC[C@H]3[C@@H]4CC[C@H]([C@H](C)CCCC(C)C)[C@@]4(C)CC[C@@H]32)C1
- Phosphatidylcholine (MNXM1564056; vmhM:pchol_hs), C10H18NO8P*2, charge 0, SMILES [*]C(=O)OCC(COP(=O)([O-])OCC[N+](C)(C)C)OC([*])=O
- cholesterol (MNXM726122; chebi:16113), C27H46O, charge 0, SMILES CC(C)CCC[C@@H](C)[C@H]1CC[C@H]2[C@@H]3CC=C4C[C@@H](O)CC[C@]4(C)[C@H]3CC[C@]12C

The same reaction in each source database:
- VMH LCAT13e: cholesterol + Phosphatidylcholine => cholesterol ester + 1-Palmitoleoylglycerophosphocholine (Delta 9)
